Automatic matches of the figure's words to Homo sapiens gene names (unchecked): PPA1, NPY4R, NPY4R2, YWHAQ, PTHLH, CCNDBP1, HMBS, LRRK2, MTG1

Caption: A model of the modulation of LRRK2 by arsenite and H2O2. LRRK2 is constitutively phosphorylated at Ser910/Ser935, and its kinase activity can modulate this through a signal loop pathway involving other kinases, whereas phosphorylation is inhibited by kinase inhibition. Arsenite or H2O2 induces the loss of Ser910/Ser935 phosphorylation through PP1 in signaling events independent of the kinase activity of LRRK2. This induces dissociation from 14-3-3 and mobilization promoting formation of LRRK2 dimers that may be assembled into larger protein complexes. Modulation of its dimerization is linked to altered GTP binding and influences substrate binding and kinase activity. Oxidative stress signaling ultimately controls the balance between activation of LRRK2 and the removal of LRRK2 protein by UPS.
Paper: Arsenite Stress Down-regulates Phosphorylation and 14-3-3 Binding of Leucine-rich Repeat Kinase 2 (LRRK2), Promoting Self-association and Cellular Redistribution. Adamantios Mamais, et al. J Biol Chem. 2014 Aug 1;289(31):21386-21400. PMC4118103, F8
Pathway figure: A model of the modulation of LRRK2 by arsenite and H2O2
